Par3-Prkcz-Tiam1 complex
Organism: Mus musculus
Source: CORUM 5.0

Subunits:
Pard3
Prkcz
Tiam1